Mevalonate pathway

Organism: Oryza sativa
Source: Plant Reactome R-OSA-1119615; GO: isoprenoid biosynthetic process (GO:0008299)

mevalonate pathway
Developed by Gramene.org

Parent pathway: Secondary metabolism

Steps in order:

Reaction 1: Acetyl-CoA C-acetyltransferase
2 Ac-CoA → ACA-CoA + CoA-SH
Location: cytosol
Catalysed by: acetyl-CoA C-acetyltransferase, acetyl-CoA C-acetyltransferase activity (EC 2.3.1.9)
Acetyl-CoA is converted to acetoacetyl-CoA by enzymatic activity of acetyl-CoA C-acetyltransferase.
Where:
  Ac-CoA = acetyl-CoA(4-)
  ACA-CoA = acetoacetyl-CoA(4-)
  CoA-SH = coenzyme A(4-)
  acetyl-CoA C-acetyltransferase = any of acetyl-CoA acetyltransferase (LOC_OS09G07830.1) (Os09g0252100), acetyl-CoA acetyltransferase (LOC_OS01G02020.1) (Os01g0110400)
Next: step 2

Reaction 2: Hydroxymethylglutaryl-CoA synthase
ACA-CoA + Ac-CoA + H2O → bHMG-CoA + CoA-SH
Location: cytosol
Catalysed by: hydroxymethylglutaryl-CoA synthase, hydroxymethylglutaryl-CoA synthase activity (EC 2.3.3.10)
Acetoacetyl-CoA is converted to 3-hydroxy-3-methyl-glutaryl-CoA by enzymatic activity of hydroxymethylglutaryl-CoA synthase.
Where:
  bHMG-CoA = (3S)-3-hydroxy-3-methylglutaryl-CoA(5-)
  hydroxymethylglutaryl-CoA synthase = any of hydroxymethylglutaryl-CoA synthase (LOC_OS08G43170.1) (Os08g0544900), hydroxymethylglutaryl-CoA synthase (LOC_OS03G02710.1), hydroxymethylglutaryl-CoA synthase (LOC_OS09G34960.1)
Next: step 3

Reaction 3: Hydroxymethylglutaryl-CoA reductase (NADPH)
bHMG-CoA + 2 NADPH → CoA-SH + 2 NADP+ + (R)-mevalonate
Location: cytosol
Catalysed by: hydroxymethylglutaryl-CoA reductase, hydroxymethylglutaryl-CoA reductase (NADPH) activity (EC 1.1.1.34)
3-hydroxy-3-methyl-glutaryl-CoA is converted to (R)-mevalonate by enzymatic activity of hydroxymethylglutaryl-CoA reductase (NADPH).
Where:
  (R)-mevalonate = mevalonic acid
  hydroxymethylglutaryl-CoA reductase = any of 3-hydroxy-3-methylglutaryl-coenzyme A reductase (LOC_OS08G40180.1) (HMG3), 3-hydroxy-3-methylglutaryl-coenzyme A reductase (LOC_OS02G48330.1) (HMG1), 3-hydroxy-3-methylglutaryl-coenzyme A reductase (LOC_OS09G31970.1) (Os09g0492700)
Next: step 4

Reaction 4: mevalonate kinase
(R)-mevalonate + ATP → MVA5P + ADP
Location: cytosol
Catalysed by: phosphomevalonate kinase (LOC_OS10G18220.1) (Os10g0329300), mevalonate kinase activity (EC 2.7.1.36)
(R)-mevalonate is converted to mevalonate-5P by enzymatic activity of mevalonate kinase.
Where:
  MVA5P = (R)-5-phosphonatomevalonate(3-)
Next: step 5

Reaction 5: phosphomevalonate kinase
MVA5P + ATP → ADP + MVA5PP
Location: cytosol
Catalysed by: phosphomevalonate kinase, phosphomevalonate kinase activity (EC 2.7.4.2)
Mevalonate-5P is converted to mevalonate-5-PP by enzymatic activity of phosphomevalonate kinase.
Where:
  MVA5PP = (R)-5-diphosphonatomevalonate(4-)
  phosphomevalonate kinase = any of phosphomevalonate kinase (LOC_OS03G14830.1) (Os03g0253100), phosphomevalonate kinase, putative (LOC_OS03G48160.1)
Next: step 6

Reaction 6: diphosphomevalonate decarboxylase
MVA5PP + ATP → Pi + CO2 + ADP + IPPP
Location: cytosol
Catalysed by: diphosphomevalonate decarboxylase, diphosphomevalonate decarboxylase activity (EC 4.1.1.33)
Mevalonate-5-PP is converted to delta3-isopentenyl-PP by enzymatic activity of diphosphomevalonate decarboxylase.
Where:
  IPPP = isopentenyl diphosphate(3-)
  diphosphomevalonate decarboxylase = any of GHMP kinases ATP-binding protein (LOC_OS02G01920.1), diphosphomevalonate decarboxylase (LOC_OS02G01760.1) (OsI_05509)
Next: step 7
Leads on, in another pathway, to: Isopentenyl-diphosphate delta-isomerase (in Methylerythritol phosphate pathway)

Reaction 7: cytosol to plastid transport
IPPP [cytosol] → IPPP [plastid stroma]
Cytosol to plastid transport of delta3-isopentenyl-PP.
Next: step 8

Reaction 8: isopentenyl-diphosphate delta-isomerase
IPPP → DMAPP
Location: plastid stroma
Catalysed by: isopentenyl-diphosphate delta-isomerase, isopentenyl-diphosphate delta-isomerase activity (EC 5.3.3.2)
Delta3-isopentenyl-PP is converted to dimethylallyl-PP by enzymatic activity of isopentenyl-diphosphate delta-isomerase.
Where:
  DMAPP = prenyl diphosphate
  isopentenyl-diphosphate delta-isomerase = any of hydrolase (LOC_OS07G36190.1) (Os07g0546000), hydrolase (LOC_OS05G34180.1) (Os05g0413400)
Follows, from another pathway: 1-hydroxy-2-methyl-2-(E)-butenyl 4-diphosphate+NAD(P)H+H+->delta3-isopentenyl-PP+NAD(P)++H2O (in Methylerythritol phosphate pathway)
Leads on, in another pathway, to: dimethylallyltransferase (in Polyisoprenoid biosynthesis)

Members (14): HMG1, HMG3, LOC_Os02g01920, LOC_Os03g02710, LOC_Os03g48160, LOC_Os09g34960, Os01g0110400, Os03g0253100, Os05g0413400, Os07g0546000, Os08g0544900, Os09g0252100, Os09g0492700, Os10g0329300
Oryza sativa Indica Group genes: OsI_05509